Pathway: CTP biosynthesis via de novo pathway
Organism: Staphylococcus carnosus (strain TM300)

Class: Pyrimidine metabolism

Sub-pathway: CTP from UDP
Step 2 of 2: CTP synthase, gene pyrG (Sca_1630), UniProt B9DME0, EC 6.3.4.2
  UTP + L-glutamine + ATP + H2O = CTP + L-glutamate + ADP + phosphate + 2 H(+) [RHEA:26426]
  L-glutamine + H2O = L-glutamate + NH4(+) [RHEA:15889]
  UTP + NH4(+) + ATP = CTP + ADP + phosphate + 2 H(+) [RHEA:16597]
  Regulation: Allosterically activated by GTP, when glutamine is the substrate; GTP has no effect on the reaction when ammonia is the substrate. The allosteric effector GTP functions by stabilizing the protein conformation that binds the tetrahedral intermediate(s) formed during glutamine hydrolysis. Inhibited by the product CTP, via allosteric rather than competitive inhibition.
  Evidence for the pathway: by sequence model
